Organism: Homo sapiens

Complexes listed under this subunit:
- [this subunit] x4 [PDB; PDB:8chv, PDB:8chw, PDB:8cht, PDB:8chu]

Subunit: PURA